Slfn1: innate immunity interactions
Curated in InnateDB. Organism: Mus musculus.

Cebpd interacts with Slfn1 (physical association; Slfn1 dna). chromatin immunoprecipitation array, macrophage, bone marrow, PMID 19270711